Organism: Escherichia coli O1:K1 / APEC

Member: Trehalose-6-phosphate synthase, gene otsA (Ecok1_17490), UniProt A1AC53, EC 2.4.1.15
  D-glucose 6-phosphate + UDP-alpha-D-glucose = alpha,alpha-trehalose 6-phosphate + UDP + H(+) [RHEA:18889]
  Evidence for the pathway: by similarity

Pathway: trehalose biosynthesis (glycan biosynthesis) in Escherichia coli O1:K1 / APEC.
